BRWD1 (Homo sapiens): relations recorded in Comparative Toxicogenomics Database
Pathway Commons computed the links between genes from records about chemicals. Many just mean that two genes share a chemical or a treatment in the cited papers.

BRWD1 has its expression controlled by NOG [PMID 27188386].
BRWD1 is affected by (+)-catechin [PMID 24763279]; 17beta-estradiol [PMID 19167446, 32145629]; 2-methylcholine [PMID 21179406]; Enterolactone [PMID 19167446]; FR900359 [PMID 37730182]; Resveratrol [PMID 23557933]; Vincristine [PMID 23649840]; aflatoxin B1 [PMID 27153756]; all-trans-retinoic acid [PMID 23724009]; aristolochic acid A [PMID 33212167]; bisphenol A [PMID 31601247]; butanal [PMID 26079696]; caffeine [PMID 35688186]; clorgyline [PMID 19691856]; coumarin [PMID 35688186]; coumestrol [PMID 19167446]; cyclosporin A [PMID 25562108]; dicrotophos [PMID 28302478]; dorsomorphin [PMID 27188386]; entinostat [PMID 27188386]; ethyl methanesulfonate [PMID 23649840]; folic acid [PMID 21867686, 25629700]; formaldehyde [PMID 20655997]; hydrogen peroxide [PMID 18951874]; methyl methanesulfonate [PMID 23649840].
BRWD1 is affected by methylmercury chloride [PMID 28001369]; phenylmercury acetate [PMID 26272509, 27188386]; ribonucleotide; silicon dioxide [PMID 25895662]; thimerosal [PMID 27188386]; valproic acid [PMID 23179753, 24935251, 25192806, 25716160, 26272509, 27188386 and 1 more].